D-tagatose 6-phosphate degradation in Salmonella gallinarum (strain 287/91 / NCTC 13346)

Class: Carbohydrate metabolism

Sub-pathway: D-glyceraldehyde 3-phosphate and glycerone phosphate from D-tagatose 6-phosphate
Step 2 of 2: D-tagatose-1,6-bisphosphate aldolase subunit GatY, gene gatY (SG3147), UniProt B5REK6, EC 4.1.2.40
  D-tagatofuranose 1,6-bisphosphate = D-glyceraldehyde 3-phosphate + dihydroxyacetone phosphate [RHEA:22948]
  Cofactors: Zn(2+)
  Function: Catalytic subunit of the tagatose-1,6-bisphosphate aldolase GatYZ, which catalyzes the reversible aldol condensation of dihydroxyacetone phosphate (DHAP or glycerone-phosphate) with glyceraldehyde 3-phosphate (G3P) to produce tagatose 1,6-bisphosphate (TBP). Requires GatZ subunit for full activity and stability. Is involved in the catabolism of galactitol.
  Evidence for the pathway: by sequence model
Step 2 of 2: D-tagatose-1,6-bisphosphate aldolase subunit GatZ, gene gatZ (SG3148), UniProt B5REK7
  Function: Component of the tagatose-1,6-bisphosphate aldolase GatYZ that is required for full activity and stability of the Y subunit. Could have a chaperone-like function for the proper and stable folding of GatY. When expressed alone, GatZ does not show any aldolase activity. Is involved in the catabolism of galactitol.
  Evidence for the pathway: by sequence model
